Relations of Homo sapiens SNX18P3 in Comparative Toxicogenomics Database, through Pathway Commons

SNX18P3 is affected by S-(1,2-dichlorovinyl)-L-cysteine [PMID 35811015]; ethylparaben [PMID 37690743]; lipopolysaccharide [PMID 35811015].